pyruvate to cytochrome bo oxidase electron transfer

Organisms with evidence: Escherichia coli str. K-12 substr. MG1655, Escherichia coli K-12
Source: MetaCyc

Reaction steps:
1. pyruvate + H2O + a ubiquinone [out] => CO2 + an ubiquinol [out] + acetate (EC 1.2.5.1; RXN-11496)
   enzyme: pyruvate oxidase [Escherichia coli], encoded by poxB (b0871); cofactors: FAD, thiamine diphosphate, Mg2+; activated by diacetyl (allosteric), palmitate (allosteric), a phospholipid (allosteric), a long-chain fatty acid (allosteric); inhibited by N-ethylmaleimide (irreversible), phosphonoacetaldehyde (competitive), methyl-acetylphosphonate (competitive), diphosphate (competitive), methylmethanethiosulfonate (irreversible), phenylglyoxal (irreversible); located in inner membrane (sensu Gram-negative Bacteria), cytosol
2. oxygen + 5 H+ + 2 ubiquinol => 2 H2O + 2 ubiquinone + 5 H+ [out] (EC 7.1.1.3; RXN0-5268)
   enzyme: ubiquinol oxidase (H+-transporting) [Escherichia coli], encoded by cyoD (b0429) + cyoA (b0432) + cyoB (b0431) + cyoC (b0430); cofactors: heme o, Cu2+, protoheme; activated by a phospholipid; inhibited by nitric oxide, 2-n-heptyl-4-hydroxyquinoline-N-oxide, N,N-Dimethylformamide (noncompetitive), Co2+, N,N-dimethylacetamide (noncompetitive), Cd2+, piericidin A, Zn2+, azide, formamide (noncompetitive), hydroxylamine, potassium cyanide, hydrogen sulfide

Genes (5): poxB, cyoD, cyoA, cyoB, cyoC

Identifier: PWY-7544
Synonyms: pyruvic acid to cytochrome bo oxidase electron transfer
Pathway class: Aerobic Respiration; Electron Transfer Chains
Expected taxonomic range: Bacteria; Archaea
